nicotianamine synthase
Rhea reaction RHEA:16481

Enzyme classification: EC 2.5.1.43, nicotianamine synthase
Equation: 3 S-adenosyl-L-methionine = nicotianamine + 3 S-methyl-5'-thioadenosine + 3 H(+)
Left side:
- 3 x S-adenosyl-L-methionine [S-adenosyl-L-methionine zwitterion]: CHEBI:59789; formula C15H23N6O5S, charge 1; SMILES C[S+](CC[C@H]([NH3+])C(=O)[O-])C[C@H]1O[C@@H](n2cnc3c(N)ncnc32)[C@H](O)[C@@H]1O
Right side:
- nicotianamine [(S,S,S)-nicotianamine trizwitterion]: CHEBI:58249; formula C12H21N3O6, charge 0; SMILES [NH3+][C@@H](CC[NH2+][C@@H](CC[NH+]1CC[C@H]1C(=O)[O-])C(=O)[O-])C(=O)[O-]
- 3 x S-methyl-5'-thioadenosine [5'-S-methyl-5'-thioadenosine]: CHEBI:17509; formula C11H15N5O3S, charge 0; SMILES CSC[C@H]1O[C@@H](n2cnc3c(N)ncnc32)[C@H](O)[C@@H]1O
- 3 x H(+) [hydron]: CHEBI:15378; formula H, charge 1; SMILES [H+]
Reaction SMILES (left to right): C[S+](CC[C@H]([NH3+])C(=O)[O-])C[C@H]1O[C@@H](N2C=NC3=C2N=CN=C3N)[C@H](O)[C@@H]1O.C[S+](CC[C@H]([NH3+])C(=O)[O-])C[C@H]1O[C@@H](N2C=NC3=C2N=CN=C3N)[C@H](O)[C@@H]1O.C[S+](CC[C@H]([NH3+])C(=O)[O-])C[C@H]1O[C@@H](N2C=NC3=C2N=CN=C3N)[C@H](O)[C@@H]1O>>[NH3+][C@@H](CC[NH2+][C@@H](CC[NH+]1CC[C@H]1C(=O)[O-])C(=O)[O-])C(=O)[O-].CSC[C@H]1O[C@@H](N2C=NC3=C2N=CN=C3N)[C@H](O)[C@@H]1O.CSC[C@H]1O[C@@H](N2C=NC3=C2N=CN=C3N)[C@H](O)[C@@H]1O.CSC[C@H]1O[C@@H](N2C=NC3=C2N=CN=C3N)[C@H](O)[C@@H]1O.[H+].[H+].[H+]
Status: approved, chemically balanced.
Gene Ontology function: GO:0030410 nicotianamine synthase activity
Cross-references: MetaCyc 2.5.1.43-RXN; KEGG R00075

Enzymes curated in Swiss-Prot (19 proteins, 5 organisms):
- Arabidopsis thaliana (Mouse-ear cress): NAS3, Nicotianamine synthase 3 (O80483); NAS4, Probable nicotianamine synthase 4 (Q9C7X5); NAS1, Nicotianamine synthase 1 (Q9FF79); NAS2, Nicotianamine synthase 2 (Q9FKT9)
- Hordeum vulgare (Barley): NAS8, Nicotianamine synthase 8 (Q9XFB6); NAS9, Nicotianamine synthase 9 (Q9XFB7); NAS6, Probable nicotianamine synthase 6 (Q9ZQV3); NAS4, Probable nicotianamine synthase 4 (Q9ZQV6); NAS2, Probable nicotianamine synthase 2 (Q9ZQV7); NAS3, Probable nicotianamine synthase 3 (Q9ZQV8); NAS1, Nicotianamine synthase 1 (Q9ZQV9); NAS7, Probable nicotianamine synthase 7 (Q9ZWH8)
- Oryza sativa subsp. indica (Rice): NAS1, Nicotianamine synthase 1 (A2XFU4); NAS2, Nicotianamine synthase 2 (A2XFU5); NAS3, Nicotianamine synthase 3 (A2YQ58)
- Oryza sativa subsp. japonica (Rice): NAS3, Nicotianamine synthase 3 (Q0D3F2); NAS1, Nicotianamine synthase 1 (Q0DSH9); NAS2, Nicotianamine synthase 2 (Q10MI9)
- Solanum lycopersicum (Tomato) (Lycopersicon esculentum): CHLN, Nicotianamine synthase (Q9XGI7)

Literature: PMID:21487608
